Glycan: (Gal)2 (Glc)1 (GlcNAc)1 (Neu5Ac)1
KEGG glycan G12632

Properties:
Mass: 998.9
Composition: (Gal)2 (Glc)1 (GlcNAc)1 (Neu5Ac)1

Cross-references:
GlyTouCan: G72506RN
JCGGDB: JCGG-STR015405

References:
Viseux N et al. Structural analysis of permethylated oligosaccharides by electrospray tandem mass spectrometry. Anal Chem 69:3193-8 (1997) PMID:9271064
